MNXR172519: D-2-hydroxyacid dehydrogenase (NAD(+))

Reaction: NADH (MNXM10) + 2-oxobutanoate (MNXM159) + H(+) (MNXM1) = (2R)-hydroxybutanoate (MNXM31548) + NAD(+) (MNXM8)
Mass and charge balanced.
EC numbers: 1.1.1.345 (D-2-hydroxyacid dehydrogenase (NAD(+)))

The same reaction in each source database:
- SABIO-RK 14684: NADH + H+ + 2-Oxobutyrate = NAD+ + D-2-Hydroxybutyrate
